Protein: FOXC1 (forkhead box C1)
Organism: Homo sapiens
Source: PhosphoSitePlus regulatory sites
Protein type: Cell cycle regulation; Cell development/differentiation; DNA-binding; Transcription factor
UniProt: Q12948

Modified sites with a known effect (2):
- S241 phosphorylation: PSPPQPLsPAAALGS | function: protein stabilization; molecular association, regulation | process: carcinogenesis, induced; cell motility, induced; transcription, induced | other binding: DNA (induced) | note: ubiquitination and protein degradation inhibited. increased MMP10, SOX4 and SOX13 expression levels | PMID 31650548
- S272 phosphorylation: SSLSSGSsPPGSLPS | function: activity, induced; molecular association, regulation; protein stabilization | process: carcinogenesis, induced; cell motility, induced; transcription, induced | other binding: DNA (induced) | note: ubiquitination and protein degradation inhibited. increased MMP10, SOX4 and SOX13 expression levels; activation of ERK1/2 is required for FOXC1 activation and stability | PMID 16492674; 31650548
